Causal activity model. Organism: Mus musculus.

1. activity of Morn3 [mutant phenotype: PMID 25248657]
   is causally upstream of or within spermatogenesis [mutant phenotype: PMID 25248657]

2. protein binding, enabled by Morn3 [physical interaction: PMID 25248657]

3. protein binding, enabled by Meig1 [physical interaction: PMID 25248657]

Gene products: Meig1, Morn3

Model: Morn3, Meig1 mouse PMID:25248657